Relations of Homo sapiens ATP6V0D2 in Comparative Toxicogenomics Database, through Pathway Commons
Gene-to-gene relations here were derived automatically, often by joining two papers through a shared chemical. They need not mean that one gene acts on the other.

ATP6V0D2 has its expression controlled by NOG [PMID 27188386]; TNFSF11.
ATP6V0D2 is affected by 3,3',5,5'-tetrabromobisphenol A [PMID 33476716]; 3,4-dichloroaniline [PMID 24172598]; Aflatoxin B2 alpha [PMID 30157460]; BKM120 [PMID 36139627]; Copper [PMID 20971185]; S-(1,2-dichlorovinyl)-L-cysteine [PMID 35811015]; aflatoxin B1 [PMID 30157460]; avobenzone [PMID 31016361]; benzo[a]pyrene [PMID 27901495]; benzo[e]pyrene [PMID 30157460]; bisphenol A [PMID 30903817]; caffeic acid [PMID 19442820]; cisplatin [PMID 27392435]; clothianidin [PMID 31626844]; cyclosporin A [PMID 25562108, 27989131]; diuron [PMID 24172598]; dorsomorphin [PMID 27188386]; lipopolysaccharide [PMID 35811015]; methapyrilene [PMID 30157460]; methylmercury chloride [PMID 28001369]; niclosamide [PMID 26792726]; panobinostat [PMID 26272509, 27188386]; silicon dioxide [PMID 23806026, 25895662]; sotorasib [PMID 36139627]; thapsigargin [PMID 19442820].
ATP6V0D2 is affected by trametinib [PMID 36139627]; trichostatin A [PMID 24935251, 26272509, 27188386]; urethane [PMID 28818685]; valproic acid [PMID 23179753, 24383497, 24935251, 25979313, 26272509, 27188386 and 2 more].